Ortholog: pre-mRNA-processing factor 17
KEGG ortholog K12816
Symbol: CDC40, PRP17

[Pathways]
* Spliceosome (map03040)

[Diseases]
* Pontocerebellar hypoplasia (H00897)

[Functional classification]
* KEGG Orthology (KO) > Brite Hierarchies > Protein families: genetic information processing > Spliceosome
* Spliceosome > Complex C > Other components > Step II factors

[Genes in model organisms]
* Homo sapiens (human): CDC40
* Mus musculus (house mouse): Cdc40
* Drosophila melanogaster (fruit fly): CG6015
* Caenorhabditis elegans (nematode): prp-17
* Saccharomyces cerevisiae (budding yeast): CDC40
* Arabidopsis thaliana (thale cress): AT1G10580
* Rattus norvegicus (rat): Cdc40
* Danio rerio (zebrafish): cdc40
* Schizosaccharomyces pombe (fission yeast): prp17
* Oryza sativa japonica (Japanese rice): 4333045

[References]
* Lindsey LA and Garcia-Blanco MA. Functional conservation of the human homolog of the yeast pre-mRNA splicing factor Prp17p. J Biol Chem 273:32771-5 (1998) PMID:9830021
* Sapra AK et al. Genome-wide analysis of pre-mRNA splicing: intron features govern the requirement for the second-step factor, Prp17 in Saccharomyces cerevisiae and Schizosaccharomyces pombe. J Biol Chem 279:52437-46 (2004) doi:10.1074/jbc.M408815200
